mycinamicin biosynthesis

Organisms with evidence: Micromonospora griseorubida
Source: MetaCyc
The source copy stores no step order; order and directions below are inferred from shared metabolites.

Identifier: PWY-7412
Pathway class: Macrolide Antibiotic Biosynthesis
Expected taxonomic range: Actinomycetia

Reaction steps:
1. 3 malonyl-CoA + 5 (S)-methylmalonyl-CoA + 7 NADPH + 15 H+ => protomycinolide IV + 8 coenzyme A + 8 CO2 + 4 H2O + 7 NADP+ (EC 2.3.1.-; RXN-15055)
   enzyme: protomycinolide IV synthase [Micromonospora griseorubida], encoded by mycAI (Q83WF0) + mycAII (Q83WE9) + mycAIII (Q83WE8) + mycAIV (Q83WE7) + mycAV (Q83WE6)
2. dTDP-D-desosamine + protomycinolide IV => mycinamicin VIII + dTDP + H+ (EC 2.4.1.-; RXN-15054)
   enzyme: protomycinolide IV desosaminyltransferase [Micromonospora griseorubida], encoded by mycB (Q83WE1)
3. mycinamicin VIII + oxygen + NADPH + H+ => mycinamicin VII + H2O + NADP+ (EC 1.14.13.-; RXN-15053)
   enzyme: mycinamicin VIII monooxygenase [Micromonospora griseorubida], encoded by mycCII (Q83WF4) + mycCI (Q83WF5)
4. dTDP-6-deoxy-α-D-allose + mycinamicin VII => mycinamicin VI + dTDP + H+ (EC 2.4.1.-; RXN-15052)
   enzyme: mycinamicin VII 6-deoxyallosyltransferase [Micromonospora griseorubida], encoded by mycD (Q83WF1)
5. S-adenosyl-L-methionine + mycinamicin VI => S-adenosyl-L-homocysteine + mycinamicin III + H+ (EC 2.1.1.238; RXN-12801)
   enzyme: mycinamicin VI 2''-O-methyltransferase [Micromonospora griseorubida], encoded by mycE (Q83WF2); cofactors: Mg2+
6. S-adenosyl-L-methionine + mycinamicin III => S-adenosyl-L-homocysteine + mycinamicin IV + H+ (EC 2.1.1.237; RXN-12800)
   enzyme: mycinamicin III 3''-O-methyltransferase [Micromonospora griseorubida], encoded by mycF (Q49492); activated by Mg2+
7. mycinamicin IV + oxygen + NADPH + H+ => mycinamicin V + H2O + NADP+ (EC 1.14.13.-; RXN-15049)
   enzyme: mycinamicin IV monooxygenase [Micromonospora griseorubida], encoded by mycG (Q59523)
8. mycinamicin V + oxygen + NADPH + H+ => mycinamicin II + H2O + NADP+ (EC 1.14.13.-; RXN-15050)
   enzyme: mycinamicin V epoxidase [Micromonospora griseorubida], encoded by mycG (Q59523)
9. mycinamicin IV + oxygen + NADPH + H+ => mycinamicin I + H2O + NADP+ (EC 1.14.13.-; RXN-15057)
   enzyme: mycinamicin IV epoxidase [Micromonospora griseorubida], encoded by mycG (Q59523)
   follows step 6

Genes (12): mycAI, mycAII, mycAIII, mycAIV, mycAV, mycB, mycCII, mycCI, mycD, mycE, mycF, mycG
